Agmatine biosynthesis in Aeropyrum pernix (strain ATCC 700893 / DSM 11879 / JCM 9820 / NBRC 100138 / K1)

Class: Amine and polyamine biosynthesis

Sub-pathway: agmatine from L-arginine
Step 1 of 1: Arginine decarboxylase proenzyme, gene APE_0079, UniProt Q9YG22, EC 4.1.1.19
  L-arginine + H(+) = agmatine + CO2 [RHEA:17641]
  Cofactors: pyruvate
  Function: Specifically catalyzes the decarboxylation of L-arginine to agmatine. Has no S-adenosylmethionine decarboxylase (AdoMetDC) activity.
  Evidence for the pathway: by sequence model
